Automatic matches of the figure's words to Homo sapiens gene names (unchecked): OPTN, AR, TBC1D17

Caption: A Parkin-dependent mitophagy: While mitochondria became damaged (pink), PINK1 is accumulated on the OMM, promoting Parkin recruitment to ubiquitinate several outer membrane components. Phosphorylated Poly-Ub chains on mitochondrial proteins modify other proteins and serve as an ‘eat me’ signal for the autophagic machinery. TBK1 interacts with Ub chains by phosphorylating OPTN, which promotes mitochondrial clearance. The PINK1-Parkin pathway modulates mitochondrial dynamics and inhibits damaged mitochondria entering the mitochondrial network by targeting Mfn and Miro for proteasomal degradation. B Other pathways of Parkin-independent mitophagy: (1) Bnip3, Bnip3L/Nix, FUNDC1 and other receptor-mediated mitophagy; (2) Lipid-mediated mitophagy; (3) E3 ubiquitin ligases or ubiquitin-mediated mitophagy; (4) Mitophagy and mitochondrial dynamics. Mitophagy receptors such as BNIP3 and FUNDC1 promote the fission of damaged organelles through the disassembly and release of OPA1 and the recruitment of DRP1.
Paper: Mitochondrial autophagy: molecular mechanisms and implications for cardiovascular disease. Anqi Li, et al. Cell Death Dis. 2022 May;13(5):444. PMC9085840, F2
Pathway figure: Pathways of mitophagy
